Pathway figure: NFKB signaling pathway
Paper: PMC3117317
Candidate Homo sapiens genes, from OCR of the figure and alias matching: EGF, NGF, TGFA, TNF, LTBR, CD40, LCK, RELA, RELB, BCAN
